Organism: Homo sapiens
Source: DisGeNet, disease

Members (2):
1. MYH7, TTN

Category: TIBIAL MUSCULAR DYSTROPHY, TARDIVE